Organism: Yersinia pestis bv. Antiqua (strain Nepal516)

Sub-pathway: NH(3) and pyruvate from D-alanine
Step 1 of 1: D-amino acid dehydrogenase, gene dadA (YPN_1614), UniProt Q1CJ86, EC 1.4.99.-
  a D-alpha-amino acid + A + H2O = a 2-oxocarboxylate + AH2 + NH4(+) [RHEA:18125]
  Cofactors: FAD
  Function: Oxidative deamination of D-amino acids.

Pathway: D-alanine degradation (amino-acid degradation) in Yersinia pestis bv. Antiqua (strain Nepal516).
